Illustration of the FGF16 signalling pathway to regulate Leydig cell development
Fibroblast growth factor 16 stimulates proliferation but blocks differentiation of rat stem Leydig cells during regeneration. Yue Duan, et al. J Cell Mol Med. 2019 Apr;23(4):2632-2644. PMC6433688, Figure 11

Illustration of the FGF16 signalling pathway to regulate Leydig cell development. FGF16 binds the FGFRs on the surface of stem/progenitor Leydig cells, triggering phosphorylation of PI3K, which phosphorylates AKT1 and AKT2. It also increases the ERK1/2 phosphorylation. As a result, the stem/progenitor Leydig cells undergo mitosis and exit from differentiation

Automatic matches of the figure's words to Homo sapiens gene names (unchecked): FGF16, AKT1, AKT2
